Esp1 (MGI:MGI:3645915)
GO-CAM causal activity model. Organism: Mus musculus.

Annotated activities:
- Esp1 acts causally upstream of or within positive regulation of female receptivity [direct assay: PMID 20596023]
- Esp1 has pheromone activity [genetic interaction: PMID 20596023]
Other statements:
- Esp1 (located in extracellular region) [direct assay: PMID 16208374]